ITK (IL2 inducible T cell kinase)
Homo sapiens, PhosphoSitePlus kinase-substrate dataset

Notation: residue and position, then seven residues on each side, with modifiable residues in lower case

Substrates (10):
- LCP2 (lymphocyte cytosolic protein 2): Y173 FPNsNsMyIDRPPSG (in vivo and in vitro)
- DEF6 (DEF6 guanine nucleotide exchange factor): Y222 QDVLKQGyLWkRGHL in PH (in vivo); Y210 SMAIHEVyQELIQDV (in vivo)
- SIGLEC10 (sialic acid binding Ig like lectin 10): Y597 RHstILDyINVVPTA (in vitro); Y667 ESQEELHyATLNFPG (in vitro)
- BMX (BMX non-receptor tyrosine kinase): Y216 SSTSLAQyDSNSKKI (in vitro)
- HAVCR2 (hepatitis A virus cellular receptor 2): Y265 IRSEENIyTIEENVy (in vivo)
- PLCG1 (phospholipase C gamma 1): Y783 EGRNPGFyVEANPMP (in vivo and in vitro)
- TEC (tec protein tyrosine kinase): Y206 RLERGQEyLILEKND in SH3_1 (in vitro)
- GRAP2 (GRB2 related adaptor protein 2): Y45 ELGsQEGyVPkNFID in SH3_1 (in vivo and in vitro)
- BTK (Bruton tyrosine kinase): Y223 LKKVVALyDyMPMNA in SH3_1 (in vitro)
- ITK (IL2 inducible T cell kinase): Y180 ETVVIALyDyQtNDP in SH3_1 (in vivo and in vitro)
